The polyamine synthesis pathway
Effects of Spermine Synthase Deficiency in Mesenchymal Stromal Cells Are Rescued by Upstream Inhibition of Ornithine Decarboxylase. Amin Cressman, et al. Int J Mol Sci. 2024 Mar;25(5). PMC10931026, F1

Schematic overview of the polyamine synthesis pathway. Abbreviations: AMD1: Adenosylmethionine decarboxylase 1, ODC1: Ornithine decarboxylase, SRM: Spermidine synthase, SMS: Spermine synthase, SMOX: Spermine oxidase, SAT1: Spermidine/spermine N1-acetyltransferase, PAOX: Polyamine oxidase, DFMO: Difluoromethylornithine, CDAP: N-cyclohexyl-1,3-propanediamine

Text mining of the figure suggests these Homo sapiens genes: AMD1, ODC1, PAOX, SRM, SAT1, SMS, SMOX
